Organism: Rhodopirellula baltica (strain DSM 10527 / NCIMB 13988 / SH1)

Sub-pathway: D-glyceraldehyde 3-phosphate and acetaldehyde from 2-deoxy-alpha-D-ribose 1-phosphate
Step 2 of 2: Deoxyribose-phosphate aldolase, gene deoC (RB6729), UniProt Q7UPT7, EC 4.1.2.4
  2-deoxy-D-ribose 5-phosphate = D-glyceraldehyde 3-phosphate + acetaldehyde [RHEA:12821]
  Location: Cytoplasm
  Evidence for the pathway: by sequence model

Pathway: 2-deoxy-D-ribose 1-phosphate degradation (carbohydrate degradation) in Rhodopirellula baltica (strain DSM 10527 / NCIMB 13988 / SH1).
